Signaling pathways that regulate the cAMP-induced exocytic insertion of Ntcp into the basolateral membrane
Dynamic localization of hepatocellular transporters in health and disease. Marcelo G Roma, et al. World J Gastroenterol. 2008 Nov 28;14(44):6786-6801. PMC2773873, F2

Signaling pathways that regulate the cAMP-induced exocytic insertion of Ntcp into the basolateral membrane. cAMP stimulatory effect involves elevations in cytosolic Ca2+ and activation of PI3K-dependent pathway, probably via protein kinase A (PKA). CaM complex activates phosphatase 2B (PP2B), which promotes insertion of Ntcp by dephosphorylation. This pathway is counter-regulated by cPKC. cAMP also stimulates Ntcp targeting by PI3K-dependent activation of PDK1 and subsequent PKB activation. Alternatively, PKB is activated by the concerted action of the atypical PKCζ and PDK2. Finally, cAMP/PI3K signaling stimulatory pathway may involve PKCδ.
